Alternate Carbon Metabolism in an organism that the file does not name
Subsystem of OptFlux repository model iTT548, a genome-scale metabolic model of an organism that the file does not name. It holds 42 reactions and 32 genes.

1. D-fructose 1-phosphate D-glyceraldehyde-3-phosphate-lyase, EC 4.1.2.13
   D-Fructose 1-phosphate <-> Dihydroxyacetone phosphate + D-Glyceraldehyde  (cytoplasm)
   Genes: TTC1414

2. L-Fuculose-1-phosphate lactaldehyde-lyase, EC 4.1.2.17
   L-Fuculose 1-phosphate <-> Dihydroxyacetone phosphate + (S)-Lactaldehyde  (cytoplasm)
   Genes: TTC1459

3. sn-Glycerol-3-phosphate:NAD+ 2-oxidoreductase, EC 1.1.1.94
   Hydron + Dihydroxyacetone phosphate + Nicotinamide adenine dinucleotide (NADH) -> Nicotinamide adenine dinucleotide (NAD) + sn-Glycerol 3-phosphate  (cytoplasm)
   Genes: TTC1378

4. sn-Glycerol-3-phosphate:NADP+ 2-oxidoreductase, EC 1.1.1.94
   Hydron + Dihydroxyacetone phosphate + Reduced nicotinamide adenine dinucleotide phosphate (NADPH) -> Nicotinamide adenine dinucleotide phosphate (NADP) + sn-Glycerol 3-phosphate  (cytoplasm)
   Genes: TTC1378

5. L-lactaldehyde:NAD+ oxidoreductase, EC 1.2.1.22
   H2O + Nicotinamide adenine dinucleotide (NAD) + (S)-Lactaldehyde <-> 2 Hydron + Nicotinamide adenine dinucleotide (NADH) + L-Lactate  (cytoplasm)
   Genes: TTC0513

6. GDP:D-mannose-1-phosphate guanylyltransferase, EC 2.7.7.22
   Hydron + Guanosine 5'-diphosphate (GDP) + D-Mannose 1-phosphate -> Orthophosphate + GDP-D-mannose  (cytoplasm)
   Genes: TTC1388

7. GDP-mannose:3-phosphoglycerate 3-a-D-mannosyltransferase, EC 2.4.1.217
   D-Glycerate 3-phosphate + GDP-D-mannose <-> Guanosine 5'-diphosphate (GDP) + 2-(alpha-D-Mannosyl)-3-phosphoglycerate  (cytoplasm)
   Genes: TTC0588

8. alpha-D-mannosyl-3-phosphoglycerate phosphohydrolase, EC 3.1.3.70
   H2O + 2-(alpha-D-Mannosyl)-3-phosphoglycerate <-> Orthophosphate + 2(alpha-D-Mannosyl)-D-glycerate  (cytoplasm)
   Genes: TTC0589

9. ATP:D-galactose 1-phosphotransferase, EC 2.7.1.6
   Adenosine 5'-triphosphate (ATP) + D-Galactose <-> Adenosine 5'-diphosphate (ADP) + Hydron + alpha-D-Galactose 1-phosphate  (cytoplasm)
   Genes: TTC0226

10. ADP-glucose:1,4-alpha-D-glucan 4-alpha-D-glucosyltransferase, EC 2.4.1.21
   ADP-glucose <-> Adenosine 5'-diphosphate (ADP) + Hydron + Glycogen  (cytoplasm)
   Genes: TTC1980

11. 1,4-alpha-D-Glucan:orthophosphate alpha-D-glucosyltransferase, EC 2.4.1.1
   Orthophosphate + Glycogen -> D-Glucose 1-phosphate  (cytoplasm)
   Genes: TTC0808 and TTC1540 and TTC0897

12. UDP-glucose:alpha-D-galactose-1-phosphate uridylyltransferase, EC 2.7.7.12
   alpha-D-Galactose 1-phosphate + UDP-D-glucose <-> D-Glucose 1-phosphate + UDP-D-galactose  (cytoplasm)
   Genes: TT_P0071

13. alpha-D-glucose 1,6-phosphomutase, EC 5.4.2.2
   D-Glucose 1-phosphate <-> D-Glucose 6-phosphate  (cytoplasm)
   Genes: TTC1630 or TTC0291 or TTC1063

14. UTP--glucose-1-phosphate uridylyltransferase
   Uridine 5'-triphosphate (UTP) + Hydron + D-Glucose 1-phosphate <-> Diphosphate + UDP-D-glucose  (cytoplasm)

15. UDP-glucose 4-epimerase, EC 5.1.3.2
   UDP-D-glucose <-> UDP-D-galactose  (cytoplasm)
   Genes: TTC0222

16. D-Glycerate:NAD+ 2-oxidoreductase, EC 1.1.1.26, 1.1.1.81
   Hydron + Nicotinamide adenine dinucleotide (NADH) + Hydroxypyruvate -> Nicotinamide adenine dinucleotide (NAD) + D-Glycerate  (cytoplasm)
   Genes: TTC0431 or TTC0124

17. D-Glycerate:NADP+ 2-oxidoreductase, EC 1.1.1.81
   Hydron + Reduced nicotinamide adenine dinucleotide phosphate (NADPH) + Hydroxypyruvate -> Nicotinamide adenine dinucleotide phosphate (NADP) + D-Glycerate  (cytoplasm)
   Genes: TTC0124

18. mannose-1-phosphate guanylyltransferase, EC 2.7.7.13
   Guanosine 5'-triphosphate (GTP) + Hydron + D-Mannose 1-phosphate -> Diphosphate + GDP-D-mannose  (cytoplasm)
   Genes: TTC1388

19. D-mannose 6-phosphate 1,6-phosphomutase, EC 5.4.2.8
   D-Mannose 6-phosphate <-> D-Mannose 1-phosphate  (cytoplasm)
   Genes: TTC1630 or TTC0291 or TTC1063

20. D-mannose-6-phosphate aldose-ketose-isomerase, EC 5.3.1.8
   D-Mannose 6-phosphate <-> D-Fructose 6-phosphate  (cytoplasm)
   Genes: TTC0980

21. Galactan galactohydrolase, EC 3.2.1.23
   H2O + Galactan <-> 2 D-Galactose  (cytoplasm)
   Genes: TT_P0220 or TT_P0222

22. Epimelibiose galactohydrolase, EC 3.2.1.22
   H2O + Epimelibiose <-> D-Mannose + D-Galactose  (cytoplasm)
   Genes: TT_P0072

23. 3-O-alpha-D-Galactosyl-1D-myo-inositol galactohydrolase, EC 3.2.1.22
   H2O + Galactinol <-> D-Galactose + D-myo-Inositol  (cytoplasm)
   Genes: TT_P0072

24. Melibiitol galactohydrolase, EC 3.2.1.22
   H2O + Melibiitol <-> D-Galactose + D-Sorbitol  (cytoplasm)
   Genes: TT_P0072

25. Galactosylglycerol galactohydrolase, EC 3.2.1.22
   H2O + Galactosylglycerol <-> D-Galactose + Glycerol  (cytoplasm)
   Genes: TT_P0072

26. alkaline alpha-galactosidase, EC 3.2.1.22
   H2O + Stachyose <-> D-Galactose + Raffinose  (cytoplasm)
   Genes: TT_P0072

27. Manninotriose galactohydrolase, EC 3.2.1.22
   H2O + Mannotriose <-> D-Galactose + Melibiose  (cytoplasm)
   Genes: TT_P0072

28. Raffinose galactohydrolase, EC 3.2.1.22
   H2O + Raffinose <-> D-Galactose + Sucrose  (cytoplasm)
   Genes: TT_P0072

29. melibiose galactohydrolase, EC 3.2.1.22
   H2O + Melibiose <-> D-Glucose + D-Galactose  (cytoplasm)
   Genes: TT_P0072

30. sucrose glucohydrolase, EC 3.2.1.20
   H2O + Sucrose -> D-Glucose + D-Fructose  (cytoplasm)
   Genes: TTC0107 or TTC1283 or TT_P0221

31. ATP:D-fructose 6-phosphotransferase, EC 2.7.1.4
   Adenosine 5'-triphosphate (ATP) + D-Fructose -> Adenosine 5'-diphosphate (ADP) + Hydron + D-Fructose 6-phosphate  (cytoplasm)
   Genes: TTC0630

32. Lactose galactohydrolase, EC 3.2.1.23
   H2O + Lactose -> D-Glucose + D-Galactose  (cytoplasm)
   Genes: TT_P0220 or TT_P0222

33. palatinose glucohydrolase, EC 3.2.1.20
   H2O + Paltinose -> D-Glucose + D-Fructose  (cytoplasm)
   Genes: TTC0107 or TTC1283 or TT_P0221

34. Phenylacetate:CoA ligase, EC 6.2.1.30
   Adenosine 5'-triphosphate (ATP) + Coenzyme A (CoA) + Phenylacetate -> Diphosphate + Adenosine 5'-monophosphate (AMP) + Phenylacetyl-CoA  (cytoplasm)
   Genes: TTC0602

35. cellobiose glucohydrolase, EC 3.2.1.21
   H2O + Cellobiose -> 2 D-Glucose  (cytoplasm)
   Genes: TT_P0042

36. maltose glucohydrolase, EC 3.2.1.20
   H2O + Maltose -> 2 D-Glucose  (cytoplasm)
   Genes: TTC0107 or TTC1283 or TT_P0221

37. maltose glucohydrolase, EC 3.2.1.20
   H2O + Isomaltose -> 2 D-Glucose  (cytoplasm)
   Genes: TTC0107 or TTC1283 or TT_P0221

38. N-Acetyl-D-glucosamine-6-phosphate amidohydrolase, EC 3.5.1.25
   H2O + N-Acetyl-D-glucosamine 6-phosphate -> Acetate + D-Glucosamine 6-phosphate  (cytoplasm)
   Genes: TT_P0025

39. trehalose-6-phosphate hydrolase, EC 3.2.1.93
   H2O + Trehalose 6-phosphate -> D-Glucose + D-Glucose 6-phosphate  (cytoplasm)
   Genes: TTC0107

40. trehalose-6-phosphate phosphatase, EC 3.1.3.12
   H2O + Trehalose 6-phosphate -> Orthophosphate + Trehalose  (cytoplasm)

41. trehalase, EC 3.2.1.28
   H2O + Trehalose -> 2 D-Glucose  (cytoplasm)
   Genes: TTC0614

42. 2-keto-3-deoxy-gluconate kinase, EC 2.7.1.45
   Adenosine 5'-triphosphate (ATP) + 2-Dehydro-3-deoxy-D-gluconate -> Adenosine 5'-diphosphate (ADP) + Hydron + 2-Dehydro-3-deoxy-6-phospho-D-gluconate  (cytoplasm)
   Genes: TT_P0036